1D-myo-inositol (1,2,3,6) tetrakisphosphate (cpd24652) in ModelSEED biochemistry

formula C6H8O18P4, charge -8, mass 500.0; SMILES O=P([O-])([O-])O[C@@H]1[C@H](OP(=O)([O-])[O-])[C@H](OP(=O)([O-])[O-])[C@@H](O)[C@H](O)[C@H]1OP(=O)([O-])[O-]; InChIKey MRVYFOANPDTYBY-FTYOSCRSSA-F

Synonyms: D-myo-inositol (1,2,3,6) tetrakisphosphate; I(1,2,3,6)P4; Ins(1,2,3,6)P4

MetaCyc CPD-6743

Formed in:
- H2O + 1D-myo-inositol (1,2,3,5,6) pentakisphosphate <=> Phosphate + 1D-myo-inositol (1,2,3,6) tetrakisphosphate (rxn24271)
- H2O + Inositol 1,2,3,5,6-pentakisphosphate <=> Phosphate + 1D-myo-inositol (1,2,3,6) tetrakisphosphate (rxn30892)
Consumed in:
- H2O + 1D-myo-inositol (1,2,3,6) tetrakisphosphate <=> Phosphate + 1D-myo-inositol (1,2,3) trisphosphate (rxn24272)
- H2O + 1D-myo-inositol (1,2,3,6) tetrakisphosphate <=> Phosphate + 1D-myo-inositol (1,2,6) trisphosphate (rxn24273)